Propanoyl-CoA degradation in Bos taurus (Bovine)

Class: Metabolic intermediate metabolism

Sub-pathway: succinyl-CoA from propanoyl-CoA
Step 1 of 3: Propionyl-CoA carboxylase beta chain, mitochondrial, gene PCCB, UniProt Q2TBR0, EC 6.4.1.3
  propanoyl-CoA + hydrogencarbonate + ATP => (S)-methylmalonyl-CoA + ADP + phosphate + H(+) [RHEA:23720]
  butanoyl-CoA + hydrogencarbonate + ATP => (2S)-ethylmalonyl-CoA + ADP + phosphate + H(+) [RHEA:59520]
  Location: Mitochondrion matrix
  Function: This is one of the 2 subunits of the biotin-dependent propionyl-CoA carboxylase (PCC), a mitochondrial enzyme involved in the catabolism of odd chain fatty acids, branched-chain amino acids isoleucine, threonine, methionine, and valine and other metabolites. Propionyl-CoA carboxylase catalyzes the carboxylation of propionyl-CoA/propanoyl-CoA to D-methylmalonyl-CoA/(S)-methylmalonyl-CoA (By similarity). Within the holoenzyme, the alpha subunit catalyzes the ATP-dependent carboxylation of the biotin carried by the biotin carboxyl carrier (BCC) domain, while the beta subunit then transfers the carboxyl group from carboxylated biotin to propionyl-CoA (By similarity). Propionyl-CoA carboxylase also significantly acts on butyryl-CoA/butanoyl-CoA, which is converted to ethylmalonyl-CoA/(2S)-ethylmalonyl-CoA (By similarity). Other alternative minor substrates include (2E)-butenoyl-CoA/crotonoyl-CoA (By similarity).
  Evidence for the pathway: by similarity
